Complex: LPAR1-S1PR2 complex
Species: Homo sapiens
Database: CORUM
Description: G protein coupled receptors (GPCRs) form homo- and hetero-dimers or -oligomers, which are functionally important. Lysophosphatidic acid (LPA) and sphingosine-1-phosphate (S1P) are bioactive lysophopholipids involved in diverse biological processes. The study examined homo- and hetero-dimerization among three major LPA receptors (LPA(1-3)), three major S1P receptors (S1P(1-3)), as well as OGR1 and GPR4. LPA receptors form homo- and hetero-dimers within the LPA receptor subgroup and hetero-dimers with other receptors (S1P(1-3) and GPR4) (PMID: 17023202).
Functions: sphingosine-1-phosphate receptor signaling pathway; G protein-coupled receptor signaling pathway; lysophosphatidic acid receptor activity
Cell line: HEK293 cells
Purification: beta galactosidase complementation
Reference: PMID 17023202

Subunits (2):
- LPAR1 (lysophosphatidic acid receptor 1): Lysophosphatidic acid receptor 1
- S1PR2 (sphingosine-1-phosphate receptor 2): Sphingosine 1-phosphate receptor 2
